MNXR128125: 3 hydroxyacyl Coa dehydratase 3R 3 hydroxydodecanoyl CoA

Reaction: (2E)-dodecenoyl-CoA (MNXM1104661) + H2O (WATER) = (3R)-3-hydroxydodecanoyl-CoA (MNXM4926)
Mass and charge balanced.
EC numbers: 4.2.1.119 (enoyl-CoA hydratase 2)

The same reaction in each source database:
- BiGG RECOAH5 (3 hydroxyacyl Coa dehydratase 3R 3 hydroxydodecanoyl CoA): Trans-Dodec-2-enoyl-CoA + H2O H2O = (R)-3-Hydroxydodecanoyl-CoA
- Rhea 44024: (3R)-3-hydroxydodecanoyl-CoA = (2E)-dodecenoyl-CoA + H2O
- SABIO-RK 13240: H2O + 2-trans-Dodecenoyl-CoA = (R)-3-Hydroxydodecanoyl-CoA
